CAZyme families that share one substrate:

AA1 (EC 1.10.3.-)
AA1 (EC 1.10.3.-)
AA1 (EC 1.10.3.2)
AA2 (EC 1.11.1.-)
AA2 (EC 1.11.1.11)
AA2 (EC 1.11.1.13)
AA2 (EC 1.11.1.14)
AA2 (EC 1.11.1.16)
AA2 (EC 1.11.1.5)
AA3 (EC 1.1.3.10)
AA3 (EC 1.1.3.13)
AA3 (EC 1.1.3.4)
AA3 (EC 1.1.3.7)
AA4 (EC 1.1.3.38)
AA5 (EC 1.1.3.47)
AA5 (EC 1.1.3.-)
AA5 (EC 1.1.3.13)
AA5 (EC 1.1.3.9)
AA5 (EC 1.2.3.15)
AA6 (EC 1.6.5.6)
AA8 (EC NA)
CE15 (EC 3.1.1.117)
AA3 (EC 1.1.3.16)
AA3 (EC 1.1.5.-)
AA3 (EC 1.1.5.9)
AA3 (EC 1.1.99.29)
AA5 (EC 1.1.3.7)

Name of this entry: CAZyme families acting on lignin.